MNXR200319: reaction in the MetaNetX namespace

Reaction: CO2 (MNXM13) + chrysophanol-9-anthrone (MNXM8421) = chrysophanol anthrone (MNXM1560035) + H(+) (MNXM1)
Mass and charge balanced.
Compounds:
- CO2 (MNXM13; chebi:16526), CO2, charge 0, SMILES O=C=O
- chrysophanol-9-anthrone (MNXM8421; chebi:3686), C15H12O3, charge 0, SMILES CC1=CC2=C(C(=O)C3=C(C=CC=C3O)C2)C(O)=C1
- chrysophanol anthrone (MNXM1560035; metacycM:CPD-26377), C16H11O5, charge -1, SMILES CC1=CC2=C(C(=O)C3=C(O)C=CC=C3C2)C(O)=C1C(=O)[O-]
- H(+) (MNXM1; mnx:PROTON), H, charge 1, SMILES [H+]

The same reaction in each source database:
- MetaCyc RXN-23831: chrysophanol anthrone + H+ => chrysophanol-9-anthrone + CO2
